Regulon: LiuR regulon
Organism: Thauera sp. MZ1T
Source: RegPrecise 3
Regulator type: Transcription factor
Regulation mode: repressor
Size: 18 genes in 6 operons
Method: comparative genomics reconstruction; positions are relative to the first gene's start codon
Biological process: Branched-chain amino acid degradation
Regulator family: MerR
Regulator locus tag: Tmz1t_2996
Regulog: LiuR - Various betaproteobacteria

Regulated operons:
- paaH. Site: ATTGACGCCTACGTCAAC at -84 (score 5.7). Genes: paaH (Tmz1t_1274): Short-chain dehydrogenase/reductase SDR.
- acsA. Site: GTTAACGTCAACGTAAAA at -84 (score 5). Genes: acsA (Tmz1t_1162): Acyl-coenzyme A synthetases/AMP-(fatty) acid ligases.
- ebA6516. Site: GTTGACGTTAACGTTGCC at -66 (score 5.3). Genes: ebA6516 (Tmz1t_2272): Enoyl-CoA hydratase (EC 4.2.1.17).
- Tmz1t_2954-badI-Tmz1t_2952-Tmz1t_2951-Tmz1t_2950-Tmz1t_2949-Tmz1t_2948-Tmz1t_2947-Tmz1t_2946-Tmz1t_2945. Sites: GTTTACGTTGACGCAAAC at -159 (score 5.2); GTTGACGCAAACGTCAAT at -153 (score 5.5); GTTGACGCGAACGTAAAC at -33 (score 5.9). Genes: Tmz1t_2954: 6-hydroxycyclohex-1-ene-1-carbonyl-CoA dehydrogenase; badI (Tmz1t_2953): 2-ketocyclohexanecarboxyl-CoA hydrolase (EC 4.1.3.36); Tmz1t_2952: cyclohexa-1,5-dienecarbonyl-CoA hydratase; Tmz1t_2951: benzoyl-CoA reductase, subunit C; Tmz1t_2950: benzoyl-CoA reductase, subunit B; Tmz1t_2949: benzoyl-CoA reductase, subunit A; Tmz1t_2948: benzoyl-CoA reductase, subunit D; Tmz1t_2947: 4Fe-4S ferredoxin iron-sulfur binding domain protein; Tmz1t_2946: GCN5-related N-acetyltransferase; Tmz1t_2945: GCN5-related N-acetyltransferase.
- paaI-cah-ivdA-ivdC. Site: GATTACGTTAACGTTAAC at -59 (score 5.5). Genes: paaI (Tmz1t_0730): Phenylacetic acid degradation-related protein; cah (Tmz1t_0731): Carbonic anhydrase (EC 4.2.1.1); ivdA (Tmz1t_0732): Acetyl-CoA C-acyltransferase (EC 2.3.1.16); ivdC (Tmz1t_0733): Isovaleryl-CoA dehydrogenase (EC 1.3.99.10); Acyl-CoA dehydrogenase, short-chain specific (EC 1.3.99.2).
- liuR. Site: GTTGACGTTTACGTTAGC at -135 (score 6.2). Genes: liuR (Tmz1t_2996): Predicted transcriptional regulator LiuR of leucine degradation pathway, MerR family.
